Enzyme: 6-deoxyerythronolide B hydroxylase
EC 1.14.15.35
Class: Oxidoreductases > Acting on paired donors, with incorporation or reduction of molecular oxygen > With reduced iron-sulfur protein as one donor, and incorporation of one atom of oxygen into the other donor
Systematic name: 6-deoxyerythronolide-B,reduced ferredoxin:oxygen oxidoreductase
Also called: DEB hydroxylase; eryF (gene name); P450(eryF); CYP107A1

Reaction:
* 6-deoxyerythronolide B + 2 reduced ferredoxin [iron-sulfur] cluster + 2 H+ + O2 = erythronolide B + 2 oxidized ferredoxin [iron-sulfur] cluster + H2O

Reactions in KEGG:
* 6-Deoxyerythronolide B + 2 Reduced ferredoxin + 2 H+ + Oxygen <=> Erythronolide B + 2 Oxidized ferredoxin + H2O (R05270)

Substrates:
* 6-deoxyerythronolide B; reduced ferredoxin [iron-sulfur] cluster; H+; O2

Products:
* erythronolide B; oxidized ferredoxin [iron-sulfur] cluster; H2O

Pathways:
* Biosynthesis of 12-, 14- and 16-membered macrolides (map00522)
* Metabolic pathways (map01100)
* Biosynthesis of secondary metabolites (map01110)

Comment:
* A cytochrome P-450 (heme-thiolate) protein isolated from the bacterium Saccharopolyspora erythraea. The enzyme is involved in the biosynthesis of the antibiotic erythromycin.

Orthologs:
* 6-deoxyerythronolide B hydroxylase (eryF, CYP107A, K14366)

History:
* EC 1.14.15.35 created 2014 as EC 1.14.13.188, transferred 2018 to EC 1.14.15.35

References:
* Weber JM et al. An erythromycin derivative produced by targeted gene disruption in Saccharopolyspora erythraea. Science 252:114-7 (1991) PMID:2011746
* Shafiee A and Hutchinson CR. Macrolide antibiotic biosynthesis: isolation and properties of two forms of 6-deoxyerythronolide B hydroxylase from Saccharopolyspora erythraea (Streptomyces erythreus). Biochemistry 26:6204-10 (1987) PMID:2446657
* Cupp-Vickery JR et al. Preliminary crystallographic analysis of an enzyme involved in erythromycin biosynthesis: cytochrome P450eryF. Proteins 20:197-201 (1994) PMID:7846029
* Nagano S et al. Crystal structures of the ferrous dioxygen complex of wild-type cytochrome P450eryF and its mutants, A245S and A245T: investigation of the proton transfer system in P450eryF. J Biol Chem 280:22102-7 (2005) PMID:15824115
